Ortholog: methyl-CpG-binding domain protein 3
KEGG ortholog K11591
Symbol: MBD3

## Pathways
* ATP-dependent chromatin remodeling (map03082)

## Functional classification
* KEGG Orthology (KO) > Brite Hierarchies > Protein families: genetic information processing > Chromosome and associated proteins
* Chromosome and associated proteins > Eukaryotic type > Heterochromatin formation proteins > MBPs (metylated DNA binding proteins)
* Chromosome and associated proteins > Eukaryotic type > Chromatin remodeling factors > NuRD complex

## Genes in model organisms
* Homo sapiens (human): MBD3
* Mus musculus (house mouse): Mbd3
* Rattus norvegicus (rat): Mbd3
* Danio rerio (zebrafish): mbd3b, mbd3a

## References
* Tatematsu KI et al. MBD2-MBD3 complex binds to hemi-methylated DNA and forms a complex containing DNMT1 at the replication foci in late S phase. Genes Cells 5:677-88 (2000) PMID:10947852
